A drug

Properties
* Formula: C15H22N10O
* Exact mass: 358.1978
* Mol weight: 358.40

Efficacy
* Analgesic, Cannabinoid receptor 2 agonist

Targets
* CNR2

Pathways of the targets
* Neuroactive ligand-receptor interaction (hsa04080)

The drug described above: Vicasinabin (USAN/INN)
KEGG drug D12511

Classification
* Target-based classification of drugs > G Protein-coupled receptors > Rhodopsin family > Cannabinoid > CNR2

Comment
* Treatment of pain/ analgesic and diabetic retinopathy

Cross-references
* CAS: 1433361-02-4
* PubChem: 497620924
